BMH-21
Homo sapiens, Comparative Toxicogenomics Database, MeSH C000627087

Effects on cell and tissue processes:
- BMH-21 results in decreased cellular metabolic process, in HCT116 Cells (PMID 28211448)
- BMH-21 results in decreased cellular metabolic process, in Colon, Cell Line, Tumor (PMID 28211448)
- BMH-21 results in decreased rRNA transcription, in HCT116 Cells (PMID 28211448)
